Subunit: RSPO1
Organism: Homo sapiens

Complexes listed under this subunit:
RSPO1, LGR4 [PDB; PDB:4kt1]
RSPO1, RNF43, LGR4 [PDB; PDB:8wvu]
LGR5 x2, RSPO1 x2 [PDB; PDB:4bsr, PDB:4bst, PDB:4bss, PDB:4bsu]
LGR5-RNF43-RSPO1 complex: LGR5 x2, RSPO1 x2, RNF43 x2 [CORUM, PDB; PMID 23756651; PDB:4kng]